Possible Homo sapiens genes, matched automatically to the figure's text: SRC, SYK, MICB, MICA

Caption: Siglec-7 mediated inhibition of NK cell cytotoxicity towards tumor cells. Trans or cis binding of Siglec-7 to its cognate ligand results in the Src kinase-mediated phosphorylation of the ITIM motif of Siglec-7. Phosphorylated ITIM sites recruit phosphatases SHP1/2 which inhibit classical NK cell activating pathways such as the NKG2D pathway, stimulated by the binding of NKG2D to stress ligands such as MIC A/B expressed by genetically damaged cells, allowing the tumor cell to escape and continue migrating throughout the circulatory system, eventually reaching new niche sites.
Paper: Sugar Free: Novel Immunotherapeutic Approaches Targeting Siglecs and Sialic Acids to Enhance Natural Killer Cell Cytotoxicity Against Cancer. John Daly, et al. Front Immunol. 2019;10:1047. PMC6521797, Figure 2
Pathway figure: Siglec-7 mediated inhibition of NK cell cytotoxicity towards tumor cells
